Fatty acid biosynthesis in Streptococcus pyogenes serotype M3 (strain SSI-1)

Class: Lipid metabolism

Member: Acyl carrier protein, gene acpP (SPs0340), UniProt P0CZ49
  Location: Cytoplasm
  Function: Carrier of the growing fatty acid chain in fatty acid biosynthesis.
  Evidence for the pathway: by sequence model
Member: Beta-ketoacyl-[acyl-carrier-protein] synthase III, gene fabH (SPs0339), UniProt P0DB01, EC 2.3.1.180
  malonyl-[ACP] + acetyl-CoA + H(+) = 3-oxobutanoyl-[ACP] + CO2 + CoA [RHEA:12080]
  Location: Cytoplasm
  Evidence for the pathway: by sequence model
